T-Cell Immunity in Pancreatic Cancer
T-Cell Immunity in Pancreatic Cancer. Reham Ajina, et al. Pancreas. ;49(8):1014-1023. PMC7450391, F1

Cancer–immunity cycle. During cancer development, cancer cells die. Antigen presenting cells (APCs) within the tumors engulf dead cancer cells and/or their corresponding particles. APCs process engulfed materials into smaller peptides to be presented on their surface carried on major histocompatibility complex (MHC) molecules. Those APCs migrate through the lymphatics to secondary lymphoid organs and activate antigen-specific- naive T cells. Then, active T cells travel through blood vessels to infiltrate into the tumor. Intratumoral effector T cells can recognize tumor antigens on the surface of cancer cells and kill them, resulting in the release of more antigens. Cytotoxic T cells kill their cellular targets via either the death receptor pathway or the granule exocytosis pathway. Endoplasmic reticulum (ER); T-cell receptor (TCR); transporter associated with antigen processing (TAP).
